Organism: Homo sapiens

Ligands in cell-cell communication lists:
SLITRK1 (SLIT and NTRK-like protein 1): listed by CellChatDB v2, CellPhoneDB v5, Cellinker (via LIANA), ConnectomeDB2025, LIANA consensus, NicheNet v2, OmniPath ligrecextra, connectomeDB2020; SLITRK signalling; secreted signaling; Signaling by SLIT and NTRK-like protein; ligand-receptor; plasma membrane ligand; PMID 30648269, 30822649, 29100073, 34966732, 23345436, 32589946, 25394468
LRRC4B (Leucine-rich repeat-containing protein 4B): listed by CellChatDB v2, CellPhoneDB v5, ConnectomeDB2025, LIANA consensus, NicheNet v2, OmniPath ligrecextra, connectomeDB2020; PTPR signalling; cell-cell contact; Signaling by Leucine Rich Repeat And Fibronectin; ligand-receptor; secreted ligand; inferred from the human pair; PMID 29674953, 23916315, 29100073, 34966732, 23345436, 20139422
SLITRK2 (SLIT and NTRK-like protein 2): listed by CellChatDB v2, CellPhoneDB v5, ConnectomeDB2025, LIANA consensus, NicheNet v2, OmniPath ligrecextra, connectomeDB2020; SLITRK signalling; secreted signaling; Signaling by SLIT and NTRK-like protein; ligand-receptor; plasma membrane ligand; PMID 30648269, 30822649, 29100073, 34966732, 25989451, 23345436
SLITRK3 (SLIT and NTRK-like protein 3): listed by CellChatDB v2, CellPhoneDB v5, ConnectomeDB2025, LIANA consensus, NicheNet v2, OmniPath ligrecextra, connectomeDB2020; SLITRK signalling; secreted signaling; Signaling by SLIT and NTRK-like protein; ligand-receptor; plasma membrane ligand; inferred from the human pair; PMID 30648269, 30822649, 29100073, 34966732, 22286174, 23345436
LRFN4 (Leucine-rich repeat and fibronectin type-III domain-containing protein 4): listed by CellChatDB v2, CellPhoneDB v5, ConnectomeDB2025, ICELLNET v2, NicheNet v2, OmniPath ligrecextra; PTPR signalling; cell-cell contact; Signaling by Leucine Rich Repeat And Fibronectin; ligand-receptor; Cell adhesion; inferred from the human pair; PMID 29674953, 23916315, 29100073, 34966732, 32822567, 26321637
LRFN5 (Leucine-rich repeat and fibronectin type-III domain-containing protein 5): listed by CellChatDB v2, CellPhoneDB v5, ConnectomeDB2025, ICELLNET v2, NicheNet v2, OmniPath ligrecextra; PTPR signalling; cell-cell contact; Signaling by Leucine Rich Repeat And Fibronectin; ligand-receptor; Cell adhesion; stimulation; PMID 29674953, 23916315, 29100073, 34966732, 32822567, 27225731, 29348579
MATN1 (Matrilin-1): listed by EMBRACE (via LIANA), LRdb, OmniPath ligrecextra, Ramilowski 2015, iTALK; putative
SLITRK5 (SLIT and NTRK-like protein 5): listed by ConnectomeDB2025, LIANA consensus, NicheNet v2, connectomeDB2020; plasma membrane ligand; PMID 26004511
BMP5 (Bone morphogenetic protein 5): listed by Cellinker (via LIANA), LIANA consensus, NicheNet v2
CNMD (Leukocyte cell-derived chemotaxin 1): listed by Cellinker (via LIANA), LIANA consensus, NicheNet v2
IL1RAP (Interleukin-1 receptor accessory protein): listed by ConnectomeDB2025, ICELLNET v2, OmniPath ligrecextra; Cell adhesion; inferred from the human pair; PMID 32822567, 22357843, 25908590
IL1RAPL1 (Interleukin-1 receptor accessory protein-like 1): listed by ConnectomeDB2025, LIANA consensus, connectomeDB2020; plasma membrane ligand; inferred from the human pair; PMID 23345436, 21926414
NLGN3 (Neuroligin-3): listed by CellPhoneDB v5, ConnectomeDB2025, OmniPath ligrecextra; Signaling by Neuroligin; ligand-receptor; inferred from the human pair; PMID 29100073, 34966732, 33758193
TGFA (Protransforming growth factor alpha): listed by Cellinker (via LIANA), LIANA consensus, NicheNet v2
CEACAM3 (Cell adhesion molecule CEACAM3): listed by Cellinker (via LIANA), NicheNet v2
NTRK3 (NT-3 growth factor receptor): listed by LIANA consensus, connectomeDB2020; plasma membrane ligand; PMID 23345436
OMG (Oligodendrocyte-myelin glycoprotein): listed by ConnectomeDB2025, ICELLNET v2; Cell adhesion; PMID 36178190
Chloride ion: listed by MetaLinksDB; metabolite binding; score 868
Citric acid: listed by MetaLinksDB; metabolite binding; score 800
FGFR4 (Fibroblast growth factor receptor 4): listed by Cellinker (via LIANA)
Glycine: listed by MetaLinksDB; metabolite binding; score 723
LRFN1 (Leucine-rich repeat and fibronectin type III domain-containing protein 1): listed by ICELLNET v2; Cell adhesion; PMID 32822567
LRFN2 (Leucine-rich repeat and fibronectin type-III domain-containing protein 2): listed by ICELLNET v2; Cell adhesion; PMID 32822567
LRFN3 (Leucine-rich repeat and fibronectin type-III domain-containing protein 3): listed by ICELLNET v2; Cell adhesion; PMID 32822567
LRIT2 (Leucine-rich repeat, immunoglobulin-like domain and transmembrane domain-containing protein 2): listed by NicheNet v2
PTPRF (Receptor-type tyrosine-protein phosphatase F): listed by NicheNet v1; predicted
SIRPG (Signal-regulatory protein gamma): listed by NicheNet v2
SLITRK4 (SLIT and NTRK-like protein 4): listed by NicheNet v2
SLITRK6 (SLIT and NTRK-like protein 6): listed by NicheNet v2
Sulfate: listed by MetaLinksDB; metabolite binding; score 292

Receptor: PTPRD
Protein name: Receptor-type tyrosine-protein phosphatase delta